# ATG2B
Organism: Homo sapiens
Identifier: Q96BY7
Protein name: Autophagy-related protein 2 homolog B

Regulation collected from pathway and interaction resources:
1. WDR45 (WD repeat domain phosphoinositide-interacting protein 4) activates ATG2B [HINT, IntAct, SIGNOR, SPIKE; PMID 20562859, 33961781, 35271311, 28561066]
2. Signalling regulators without a cited paper, each acts on ATG2B: MAPK1 [iPTMnet]
3. ESR1 (Estrogen receptor) regulates transcription of ATG2B [HTRIdb; PMID 18414489]
4. hsa-miR-130a targets the mRNA of ATG2B [miRDeathDB, miRTarBase, ncRDeathDB; PMID 22350415, 33824300, 22902544]
5. hsa-miR-130a-5p targets the mRNA of ATG2B [miRDeathDB, ncRDeathDB; PMID 22350415, 22902544]
6. hsa-miR-143 targets the mRNA of ATG2B [miRTarBase, ncRDeathDB; PMID 33760149, 25322940]
7. hsa-miR-143* targets the mRNA of ATG2B [ncRDeathDB; PMID 25322940]
8. hsa-miR-181a-5p targets the mRNA of ATG2B [miRTarBase; PMID 35029026]
9. hsa-miR-30d-3p targets the mRNA of ATG2B [ncRDeathDB; PMID 23274497]
10. hsa-miR-30d-5p targets the mRNA of ATG2B [miRTarBase, ncRDeathDB; PMID 23274497]
11. hsa-miR-421 targets the mRNA of ATG2B [ncRDeathDB; PMID 20371350]
12. hsa-miR-885-3p targets the mRNA of ATG2B [ncRDeathDB; PMID 22902544]
13. Binding partners, no direction known: ATG2A [SPIKE; PMID 20562859]

Intercellular roles and location: intracellular